IMCA may be capable of inducing nuclear export of NR4A1 and inhibiting cell proliferation in thyroid carcinomas cell lines
New Drug Candidate Targeting the 4A1 Orphan Nuclear Receptor for Medullary Thyroid Cancer Therapy. Lei Zhang, et al. Molecules. 2018 Mar;23(3):565. PMC6017334, F6

IMCA may be capable of inducing nuclear export of NR4A1 and inhibiting cell proliferation in thyroid carcinomas cell lines. (A) Illustration of the proposed impact of IMCA on apoptosis by inducing the nucleoplasm localization of NR4A1; (B) Illustration of the proposed impact of IMCA on cell proliferation through the interaction of NR4A1 and the NR4A1-p53-sestrins-AMPK-mTOR pathway in thyroid carcinomas cell lines.
